Caption: Proposed mechanisms underlying the pathogenesis of inflammatory bowel disease. Genetic susceptibility (risk variants affecting immune regulation, epithelial barrier genes, and redox-related genes), immune dysregulation (overactivation of innate and adaptive immunity), environmental factors (diet, smoking, medications, early-life exposures), and intestinal dysbiosis (altered gut microbiota composition and microbial metabolites) converge to induce epigenetic and molecular alterations (DNA methylation, histone modifications, and microRNA regulation). These processes drive persistent immune activation and epithelial dysfunction, ultimately leading to IBD development. The downstream cycle includes barrier disruption, oxidative stress imbalance, and chronic inflammation. Barrier injury promotes microbial translocation; oxidative stress—characterized by increased ROS (reactive oxygen species) and reduced antioxidants—amplifies cytokine signaling via NF-κB (nuclear factor kappa-light-chain-enhancer of activated B cells) and MAPK (mitogen-activated protein kinase) pathways, while inadequate antioxidant defenses impair tissue repair
Paper: Nrf2 as a Molecular Guardian of Redox Balance and Barrier Integrity in IBD. Bojan Stojanovic, et al. Antioxidants (Basel). 2025 Dec;14(12). PMC12729372, F1
Pathway figure: Proposed mechanisms underlying the pathogenesis of inflammatory bowel disease
